Organism: Homo sapiens

Regulation collected from pathway and interaction resources:
AR (Androgen receptor) regulates transcription of [this gene product] [HTRIdb; PMID 20610535]
GATA1 (Erythroid transcription factor) induces transcription of [this gene product] [ExTRI, NTNU.Curated, TRRUST, DoRothEA confidence D; PMID 14744791]
Small molecules without a cited paper, each acts on [this gene product]: 30323, 60750, 6253, 9444 [CancerDrugsDB]
Binding partners, no direction known: [this gene product] [HINT, HPRD, HuRI, IntAct; PMID 14983087, 15689149, 31515488, 32296183]; FNDC11 [HuRI, IntAct; PMID 25416956, 32296183]; LNX1 [HINT, HuRI, IntAct; PMID 25910212, 25416956, 32296183]; MEF2A [KEGG]; NTAQ1 [HuRI, IntAct; PMID 25416956, 31515488, 32296183]; PLEKHB2 [HuRI, IntAct; PMID 25416956, 32296183]; SDCBP [HuRI, IntAct; PMID 25416956, 32296183]; ZBTB24 [HuRI, IntAct; PMID 25416956, 32296183]

Intercellular roles and location: extracellular, intracellular, receptor

Target: CDA
Identifier: P32320
Protein name: Cytidine deaminase